Hydroxylases involved in terpenoid biosynthesis: a review
Hydroxylases involved in terpenoid biosynthesis: a review. Zihan Zhang, et al. Bioresour Bioprocess. 2023 Dec;10(1):39. PMC10992849, F20

Biosynthetic pathway of Xanthophylls catalyzed by P450‐type carotene hydroxylases. LYCB lycopene β-cyclase, LYCE lycopene ε-cyclase
